MNXR172974: reaction in the MetaNetX namespace

Reaction: Phe-Ser-Arg + coumarin 120 = Phe-Ser-Arg-7-Amino-4-methylcoumarin + H2O
Not balanced or not checked.
EC numbers: 3.4.21

The same reaction in each source database:
- SABIO-RK 15208: H2O + Phe-Ser-Arg-7-Amino-4-methylcoumarin = NH2Mec + Phe-Ser-Arg
